N-Acetylcysteinamide
Mus musculus, Comparative Toxicogenomics Database, MeSH C487056

Interactions in context:
- N-Acetylcysteinamide inhibits the reaction [Acetaminophen results in increased activity of GPT protein] (PMID 26602168)
- N-Acetylcysteinamide inhibits the reaction [Acetaminophen results in decreased activity of GSR protein] (PMID 26602168)
- N-Acetylcysteinamide inhibits the reaction [Ovalbumin results in increased expression of HIF1A protein] (PMID 18160846)
- N-Acetylcysteinamide inhibits the reaction [Ovalbumin results in increased expression of IL13 protein] (PMID 18160846)
- N-Acetylcysteinamide inhibits the reaction [Ovalbumin results in increased expression of IL4 protein] (PMID 18160846)
- N-Acetylcysteinamide inhibits the reaction [Ovalbumin results in increased expression of IL5 protein] (PMID 18160846)
- N-Acetylcysteinamide inhibits the reaction [[Oxygen deficiency co-treated with Oxygen] results in increased expression of SULT1E1 mRNA] (PMID 25922074)
- N-Acetylcysteinamide inhibits the reaction [Ovalbumin results in increased expression of VEGFA protein] (PMID 18160846)

Effects on cell and tissue processes:
- N-Acetylcysteinamide inhibits the reaction [Acetaminophen results in decreased glutathione biosynthetic process], in Liver, Mitochondria (PMID 26602168)
- N-Acetylcysteinamide inhibits the reaction [Acetaminophen results in increased lipid catabolic process], in Liver (PMID 26602168)
